CACUL1 (Homo sapiens): relations recorded in Comparative Toxicogenomics Database

CACUL1 is affected by aflatoxin B1 [PMID 30157460]; benzo[a]pyrene [PMID 27901495]; benzo[e]pyrene [PMID 30157460]; bisphenol A [PMID 31601247]; cadmium dichloride [PMID 26472689]; doxorubicin [PMID 29803840]; methapyrilene [PMID 30157460]; methylparaben [PMID 31745603]; ozone [PMID 35430440]; testosterone [PMID 33359661]; torcetrapib [PMID 23228038]; urethane [PMID 28818685]; valproic acid [PMID 29154799].